Network: HCMV US28 to GNB/G-PI3K-NFKB signaling pathway
KEGG network element N00400, Homo sapiens
Type: Pathogen

Definition
US28 -> GNB/G

Steps
(1) US28 activates GNB/G (GNB1, GNB2, GNB3, GNB4, GNB5, GNG2, GNG3, GNG4, GNG5, GNG7, GNG8, GNG10, GNG11, GNG12, GNG13, GNGT1, GNGT2).

Perturbants
- K22781 (US28)  US28; HCMV envelope protein US28

Genes
- GNB1; G protein subunit beta 1 (GeneID 2782)
- GNB2; G protein subunit beta 2 (GeneID 2783)
- GNB3; G protein subunit beta 3 (GeneID 2784)
- GNB4; G protein subunit beta 4 (GeneID 59345)
- GNB5; G protein subunit beta 5 (GeneID 10681)
- GNG2; G protein subunit gamma 2 (GeneID 54331)
- GNG3; G protein subunit gamma 3 (GeneID 2785)
- GNG4; G protein subunit gamma 4 (GeneID 2786)
- GNG5; G protein subunit gamma 5 (GeneID 2787)
- GNG7; G protein subunit gamma 7 (GeneID 2788)
- GNG8; G protein subunit gamma 8 (GeneID 94235)
- GNG10; G protein subunit gamma 10 (GeneID 2790)
- GNG11; G protein subunit gamma 11 (GeneID 2791)
- GNG12; G protein subunit gamma 12 (GeneID 55970)
- GNG13; G protein subunit gamma 13 (GeneID 51764)
- GNGT1; G protein subunit gamma transducin 1 (GeneID 2792)
- GNGT2; G protein subunit gamma transducin 2 (GeneID 2793)

Network maps
- Chemokine signaling (nt06533)
- Human cytomegalovirus (HCMV) (nt06167)

Pathways
- Human cytomegalovirus infection (hsa05163)

Diseases
- Cytomegalovirus infection (H00368)

References
- Zhang J et al. Hijacking GPCRs by viral pathogens and tumor. Biochem Pharmacol 114:69-81 (2016) doi:10.1016/j.bcp.2016.03.021
- Lee S et al. US28, a Virally-Encoded GPCR as an Antiviral Target for Human Cytomegalovirus Infection. Biomol Ther (Seoul) 25:69-79 (2017) doi:10.4062/biomolther.2016.208
- Fiallos E et al. Human cytomegalovirus gene expression in long-term infected glioma stem cells. PLoS One 9:e116178 (2014) doi:10.1371/journal.pone.0116178
